Subunit: DHRS2
Organism: Homo sapiens

Complexes listed under this subunit:
- HT_DM_Cluster166: DHRS2, DHRS4L2, CBR4, HSD17B8, DHRS1, HSD17B14, DHRS4 [Compleat; PMID 22036573]